Pathway figure: Duplication of genes related to DDR in E
Paper: The genomes of two Eutrema species provide insight into plant adaptation to high altitudes. Xinyi Guo, et al. DNA Res. 2018 Jun;25(3):307-315. PMC6014361, F5
Possible Homo sapiens genes, matched automatically to the figure's text: SMC3, NLRP2, SIM2, XRCC5, XRCC4, CYCS, SMC1B, SMC1A, BLVRB

Caption: Duplication of genes related to DDR in E. heterophyllum. (A) Genes involved in the DDR pathway and cell cycle control that are duplicated in E. heterophyllum. Duplicated genes are shown in light brown. HR, homologous recombination; NHEJ, non-homologous end-joining. (B) A schematic picture of the plant cohesin complex indicating duplication of genes encoding two cohesin subunits, SCC3 and SMC3. The numbers of the corresponding genes in E. yunnanense and E. heterophyllum are shown in square brackets in the format [E. yunnanense, E. heterophyllum]. The expression profiles in FPKM (fragments per kilobase per million reads mapped) of paralogs are plotted as log10 values. See online version for color display.
